Organism: Homo sapiens
Source: OmniPath curated transcription factor targets

Targets, with the resources that list them (15):
- ATP2A2 (ATPase sarcoplasmic/endoplasmic reticulum Ca2+ transporting 2): CollecTRI, DoRothEA, ExTRI, GEREDB, RegNetwork, TRED, TRRUST; PMID 11595740
- BGLAP (bone gamma-carboxyglutamate protein): CollecTRI, DoRothEA, ExTRI, TRRUST; PMID 22102412
- CEBPZ (CCAAT enhancer binding protein zeta): KEGG
- DDIT3 (DNA damage inducible transcript 3): CollecTRI, DoRothEA, DoRothEA-A, KEGG, KEGG-MEDICUS, SIGNOR, TRRUST; PMID 17455323, 31226023
- DNAJC3 (DnaJ heat shock protein family (Hsp40) member C3): ARACNe-GTEx, CollecTRI, DoRothEA, TRRUST; PMID 12601012
- HSPA5 (heat shock protein family A (Hsp70) member 5): ARACNe-GTEx, CollecTRI, DoRothEA, DoRothEA-A, ExTRI, GOA, KEGG, KEGG-MEDICUS, NTNU.Curated, RegNetwork, SIGNOR, TFactS, TRED, TRRUST; PMID 10564271, 10856300, 10866666, 11256944, 12076252, 12713871, 14973138, 15899857 and 9 more
- MAFA (MAF bZIP transcription factor A): CollecTRI, DoRothEA, GEREDB, TRRUST; PMID 18450959
- NR0B2 (nuclear receptor subfamily 0 group B member 2): CollecTRI, DoRothEA, TRRUST; PMID 18450959
- NUCB1 (nucleobindin 1): CollecTRI, DoRothEA, ExTRI, SIGNOR, TRRUST; PMID 17686766
- PDX1 (pancreatic and duodenal homeobox 1): CollecTRI, DoRothEA, GEREDB, TRRUST; PMID 18450959
- RTN3 (reticulon 3): ARACNe-GTEx, CollecTRI, DoRothEA, TRRUST; PMID 17191123
- SRF (serum response factor): CollecTRI, DoRothEA, RegNetwork, TRED, TRRUST; PMID 9271374
- STARD4 (StAR related lipid transfer domain containing 4): CollecTRI, DoRothEA, TRRUST; PMID 16579971
- WBP1 (WW domain binding protein 1): CollecTRI, DoRothEA, TRRUST; PMID 21841196
- XBP1 (X-box binding protein 1): CollecTRI, DoRothEA, ExTRI, KEGG, KEGG-MEDICUS, NTNU.Curated, RegNetwork, SIGNOR, TRED, TRRUST; PMID 12949534, 20003459, 24269637, 31226023

Transcription factor: ATF6 (activating transcription factor 6)
